Reaction: Peptide-L-methionine + trdox + H2O = H(+) + Peptide-L-methionine (R)-S-oxide + Thioredoxin
Mass and charge balanced.
Compounds:
- Peptide-L-methionine (MNXM163551; keggC:C03023), C6H10N2O2S*2, charge 0, SMILES [*]NC(=O)[C@H](CCSC)NC([*])=O
- trdox (MNXM729079; seedM:cpd11420), C10H13N4O4S2*4, charge 1, SMILES [*][NH2+][C@H]1CSSC[C@@H](C([*])=O)NC(=O)[C@H]([*])NC(=O)[C@H]([*])NC1=O
- H2O (WATER; mnx:WATER), H2O, charge 0, SMILES [H]O[H]
- H(+) (MNXM1; mnx:PROTON), H, charge 1, SMILES [H+]
- Peptide-L-methionine (R)-S-oxide (MNXM731288; chebi:80004), C6H10N2O3S*2, charge 0, SMILES [*]NC(=O)[C@H](CC[S@@](C)=O)NC([*])=O
- Thioredoxin (MNXM741334; keggC:C00342), C10H14N4O4S2*4, charge 0, SMILES [*]N[C@@H](CS)C(=O)N[C@@H]([*])C(=O)N[C@@H]([*])C(=O)N[C@@H](CS)C([*])=O

The same reaction in each source database:
- ModelSEED: H2O + trdox + Peptide-L-methionine = trdrd + Peptide-L-methionine (R)-S-oxide

Names: peptide-methionine:thioredoxin-disulfide S-oxidoreductase; R07607; peptide-methionine (R)-S-oxide reductase
EC numbers: 1.8.4.12 (peptide-methionine (R)-S-oxide reductase)
Source identifiers: ModelSEED rxn07438
MetaNetX MNXR150010
